Regulon: HrcA regulon
Species: Lactobacillus helveticus DPC 4571
Database: RegPrecise 3
Biological process: Heat shock response
Effector: Heat shock
Regulator family: HrcA
Regulog: HrcA - Lactobacillaceae
Regulator type: Transcription factor
Regulation mode: repressor
Size: 6 genes in 5 operons
Method: comparative genomics reconstruction; positions are relative to the first gene's start codon

Regulated operons:
Operon clpL
  Site: TTAGCACTTGACTACTAAGAGTGCTAA at -71 (score 6.7)
  clpL (lhv_0683): ATP-dependent Clp protease, ATP-binding subunit
Operon clpC
  Site: TTAGCACTTGAAGGCTTTAAGTGCTAA at -59 (score 5.9)
  clpC (lhv_2043): ATP-dependent Clp protease ATP-binding subunit ClpA
Operon hsp
  Site: TTAGCACTATATGCTTTTGAATGCTAA at -130 (score 6.1)
  hsp (lhv_0222): Small heat shock protein
Operon clpP
  Site: TTAGCACAGTACTTAAAAGAGTGCTAA at -60 (score 6.6)
  clpP (lhv_0735): ATP-dependent Clp protease proteolytic subunit (EC 3.4.21.92)
Operon groS-groL
  Sites: TTAGCACTATTTGTAAAAAAGTGCTAA at -159 (score 6.9); TTAGCACTTAAGAAATAAGAGTGCTAA at -85 (score 7.1)
  groS (lhv_0425): Heat shock protein 60 family co-chaperone GroES
  groL (lhv_0426): Heat shock protein 60 family chaperone GroEL
